Organism: Homo sapiens
Source: miRTarBase
Content: experimentally tested microRNA to target interactions; genes are those of the organism named

Weak evidence from HITS-CLIP, PMID 23824327 (1):
SLC66A2

Weak evidence from HITS-CLIP, PMID 27418678 (1):
- ATXN2 (ataxin 2)

Weak evidence from HITS-CLIP, PMID 28735896 (1):
- PPAN-P2RY11 (PPAN-P2RY11 readthrough)

Weak evidence from PAR-CLIP, PMID 20371350 (1):
PIGA

Weak evidence from PAR-CLIP, PMID 23592263 (2):
CAMK4 KDM6B

Weak evidence from PAR-CLIP, PMID 26701625 (2):
- AKT1S1 (AKT1 substrate 1)
- NCS1 (neuronal calcium sensor 1)

Weak evidence from PAR-CLIP, PMID 27292025 (2):
NF2, UBQLN4

microRNA: hsa-miR-4746-5p
